Reaction: NADH (MNXM10) + (6R)-5,10-methylene-5,6,7,8-tetrahydrofolate (MNXM1102150) + H(+) (MNXM1) + tRNA containing uridine at position 54 (MNXM2439) = (6S)-5,6,7,8-tetrahydrofolate (MNXM1103936) + tRNA containing ribothymidine at position 54 (MNXM1104926) + NAD(+) (MNXM8)
Mass and charge balanced.
Compounds:
- NADH (MNXM10; chebi:57945), C21H27N7O14P2, charge -2, SMILES NC(=O)C1=CN([C@@H]2O[C@H](COP(=O)([O-])OP(=O)([O-])OC[C@H]3O[C@@H](N4C=NC5=C4N=CN=C5N)[C@H](O)[C@@H]3O)[C@@H](O)[C@H]2O)C=CC1
- (6R)-5,10-methylene-5,6,7,8-tetrahydrofolate (MNXM1102150; chebi:15636), C20H21N7O6, charge -2, SMILES NC1=NC2=C(C(=O)N1)N1CN(C3=CC=C(C(=O)N[C@@H](CCC(=O)[O-])C(=O)[O-])C=C3)C[C@H]1CN2
- H(+) (MNXM1; mnx:PROTON), H, charge 1, SMILES [H+]
- tRNA containing uridine at position 54 (MNXM2439; keggC:C01764), C19H29N2O21P3*2, charge 0, SMILES [*][C@@H]1O[C@H](COP(=O)(O)O[C@H]2[C@@H](O)[C@H](N3C=CC(=O)NC3=O)O[C@@H]2COP(=O)(O)O[C@H]2[C@@H](O)[C@H]([*])O[C@@H]2COP(=O)(O)O)[C@@H](O)[C@H]1O
- (6S)-5,6,7,8-tetrahydrofolate (MNXM1103936; chebi:57453), C19H21N7O6, charge -2, SMILES NC1=NC2=C(N[C@@H](CNC3=CC=C(C(=O)N[C@@H](CCC(=O)[O-])C(=O)[O-])C=C3)CN2)C(=O)N1
- tRNA containing ribothymidine at position 54 (MNXM1104926; keggC:C03446), C20H31N2O21P3*2, charge 0, SMILES [*][C@@H]1O[C@H](COP(=O)(O)O[C@H]2[C@@H](O)[C@H](N3C=C(C)C(=O)NC3=O)O[C@@H]2COP(=O)(O)O[C@H]2[C@@H](O)[C@H]([*])O[C@@H]2COP(=O)(O)O)[C@@H](O)[C@H]1O
- NAD(+) (MNXM8; chebi:57540), C21H26N7O14P2, charge -1, SMILES NC(=O)C1=CC=C[N+]([C@@H]2O[C@H](COP(=O)([O-])OP(=O)([O-])OC[C@H]3O[C@@H](N4C=NC5=C4N=CN=C5N)[C@H](O)[C@@H]3O)[C@@H](O)[C@H]2O)=C1

The same reaction in each source database:
- KEGG: 5,10-Methylenetetrahydrofolate + tRNA containing uridine at position 54 + NADH + H+ <=> Tetrahydrofolate + tRNA containing ribothymidine at position 54 + NAD+

Names: 5,10-methylenetetrahydrofolate:tRNA (uracil54-C5)-methyltransferase; methylenetetrahydrofolate--tRNA-(uracil(54)-C(5))-methyltransferase [NAD(P)H-oxidizing]
EC numbers: 2.1.1.74 (methylenetetrahydrofolate--tRNA-(uracil(54)-C(5))-methyltransferase [NAD(P)H-oxidizing])
Source identifiers: KEGG R12548
MetaNetX MNXR192696
